Ligand: Il17f
Organism: Mus musculus
Protein name: Interleukin-17F

Receptors in cell-cell communication lists:
Il17ra (Interleukin-17 receptor A): listed by Baccin 2020, Cain 2020, CellTalkDB, ConnectomeDB2025, NicheNet v1, OmniPath ligrecextra, Skelly 2018, Yuzwa 2016; inferred from the human pair; stimulation; Interleukin; secreted ligand; curators' verdict: not expressed; PMID 18684971, 19838198, 28827714
Il17rc (Interleukin-17 receptor C): listed by CellTalkDB, ConnectomeDB2025, NicheNet v1, OmniPath ligrecextra, Yuzwa 2016; inferred from the human pair; stimulation; PMID 26521930, 18684971, 19838198, 32187518, 28827714, 17911633
Il17ra+Il17rc: listed by CellChatDB v2; IL17 signalling; secreted signaling; KEGG: mmu04060
Rho (Rhodopsin): listed by NicheNet v1; predicted